Type: synthetic organic

Targets:
peptidyl arginine deiminase 4 [PADI4] (inhibitor, inhibition; pIC50 6.9; human; PMID 36823444)
peptidyl arginine deiminase 4 [PADI4] (inhibitor, inhibition; pIC50 6.0-7.0; human)

Ligand: JBI-589